CTLH complex, 20S
Homo sapiens, CORUM

This complex might be involved in the regulation of microtubule dynamics, cell migration , nucleokinesis and chromosome segregation.CTHL complex contains alpha and beta splice variants of ARMC8.

Synonyms: RANBPM-MKLN1-MAEA-RMND5A-ARMC8 complex
Functions: microtubule cytoskeleton organization; nucleus; cytoplasm; chromosome segregation; cell migration
Purification: coimmunoprecipitation
Reference: PMID 17467196

Subunits (5):
- RMND5A (required for meiotic nuclear division 5 homolog A): E3 ubiquitin-protein transferase RMND5A
- MAEA (macrophage erythroblast attacher, E3 ubiquitin ligase): E3 ubiquitin-protein transferase MAEA
- MKLN1 (muskelin 1): Muskelin
- ARMC8 (armadillo repeat containing 8): Armadillo repeat-containing protein 8
- RANBP9 (RAN binding protein 9): Ran-binding protein 9
